Candidate Homo sapiens genes, from OCR of the figure and alias matching: FOXP4, ZNF239, AHRR, CACNA1H, DNAH2, AURKA, PRKG1, TERT, GATA4, LTBP2, RGMA, CHFR, RALGPS2, PRKN, TRIM2, SMOC2, PHLDB1, COL4A2, SOX6, TEF, SYNE1, CCDC60, FRS2
Candidate Mus musculus genes, from OCR of the figure and alias matching: Foxp4, H3, Ahrr, Cacna1h, Dnah2, Aurka, Prkg1, Tert, Gata4, Ltbp2, Rgma, Chfr, Ralgps2, Prkn, Trim2, Smoc2, Phldb1, Col4a2, Sox6, Tef, Syne1, Ccdc60, Frs2

Caption: Top-ranked functional networks of the differentially methylated genes. (a) Top network identified by ingenuity pathway analysis (IPA) of differentially methylated genes related to cell cycle, cellular assembly, and organization. (b) Top network identified by IPA of differentially methylated genes related to organ development and function. Colored nodes indicate differentially methylated genes. Noncolored nodes were proposed by IPA and suggest potential targets functionally coordinated with the differentially methylated genes. Dashed lines represent indirect relationships, and solid lines indicate direct molecular interactions. In each network, edge types are indicatives: a line without arrowhead indicates binding only; a line finishing with a vertical line indicates inhibition; a line with an arrowhead indicates ‘acts on.' (c) Protein-protein interaction network of selected differentially methylated genes. Using the OmicsNet database, six genes (AURKA, HDAC4, CARHSP1, CACNA1H, CACNA1C, and DNAH2) were used to construct a top-ranked functional protein-protein interaction network.
Paper: Molecular Profiling of Spermatozoa Reveals Correlations between Morphology and Gene Expression: A Novel Biomarker Panel for Male Infertility. Nino Guy Cassuto, et al. Biomed Res Int. 2021;2021:1434546. PMC8485144, F3
Pathway figure: Molecular Profiling of Spermatozoa Reveals Correlations between Morphology and Gene Expression: A Novel Biomarker Panel for Male Infertility
